CCDC22: innate immunity interactions
Curated in InnateDB. Organism: Homo sapiens.

CCDC22 interacts with ACTG1 (physical association). two hybrid, PMID 25416956